MNXR120723: reaction in the MetaNetX namespace

Reaction: S-adenosyl-L-homocysteine (MNXM1102167) + H(+) (MNXM1) + Aucuparin (MNXM43004) = S-adenosyl-L-methionine (MNXM1363767) + noraucuparin (MNXM165022)
Mass and charge balanced.
Compounds:
- S-adenosyl-L-homocysteine (MNXM1102167; chebi:57856), C14H20N6O5S, charge 0, SMILES NC1=NC=NC2=C1N=CN2[C@@H]1O[C@H](CSCC[C@H]([NH3+])C(=O)[O-])[C@@H](O)[C@H]1O
- H(+) (MNXM1; mnx:PROTON), H, charge 1, SMILES [H+]
- Aucuparin (MNXM43004; chebi:2920), C14H14O3, charge 0, SMILES COC1=CC(C2=CC=CC=C2)=CC(OC)=C1O
- S-adenosyl-L-methionine (MNXM1363767; chebi:59789), C15H23N6O5S, charge 1, SMILES C[S+](CC[C@H]([NH3+])C(=O)[O-])C[C@H]1O[C@@H](N2C=NC3=C2N=CN=C3N)[C@H](O)[C@@H]1O
- noraucuparin (MNXM165022; metacycM:CPD-18575), C13H12O3, charge 0, SMILES COC1=C(O)C(O)=CC(C2=CC=CC=C2)=C1
EC numbers: 2.1.1

The same reaction in each source database:
- MetaCyc RXN-17183: S-adenosyl-L-methionine + noraucuparin => aucuparin + S-adenosyl-L-homocysteine + H+
- ModelSEED rxn41629: S-Adenosyl-L-methionine + noraucuparin = S-Adenosyl-homocysteine + H+ + Aucuparin
